Text mining of the figure suggests these Homo sapiens genes: ATR, CHEK1, ATM

Caption: Figure 1. Pathways that can contribute to cancer cell survival. Replication stress activates the ATR pathway leading to activation of CHK1 through phosphorylation of Ser345 and Ser317; Ser296 is autophosphorylated and serves as a marker of activated CHK1. ATR also phosphorylates ATM on Ser1981. CHK1 activity is required for active, nuclear PP2A. Inhibition or depletion of CHK1 decreases nuclear PP2A and increases (through unknown mechanisms) an inhibitory phosphorylation of PP2A on Tyr307. Inhibition of PP2A results in enhanced phosphorylation of CHK1 on Ser235 and S296 and ATM on Ser1981. Basal signals that activate ATM may come from ATR acting at replication forks that are stalled at natural barriers or, after collapse of stalled forks, auto-activation by DNA double-strand breaks.
Paper: Compensation, crosstalk and sequestering. William K. Kaufmann, et al. Cell Cycle. 2013 Apr 15;12(8):1163-1164. PMC3674080, F1
Pathway figure: Compensation, crosstalk and sequestering
